OXTR: innate immunity interactions
Curated in InnateDB. Organism: Homo sapiens.

GPRASP1 physically associates with OXTR (physical association). pull down, PMID 15452121
SNX1 physically associates with OXTR (physical association). pull down, PMID 15452121